Enzyme: EPHA3
Organism: Homo sapiens
Modification: phosphorylation
Protein name: Ephrin type-A receptor 3

Substrates and sites (the sources may list a subunit or partner of the modifying enzyme):
- AR: Tyr535 [REACH, SIGNOR, Sparser; PMID 20570899, 23752182]; Tyr552 [REACH, SIGNOR; PMID 20570899, 23752182]
- EPHA3: Tyr596 [HPRD, KEA, PhosphoSite, SIGNOR, phosphoELM; PMID 11870224, 8622983]; Tyr602 [HPRD, KEA, PhosphoSite, SIGNOR, phosphoELM; PMID 11870224]; Tyr779 [HPRD, KEA, PhosphoSite, SIGNOR, phosphoELM; PMID 11870224, 17192257]
- PAK1: Tyr153 [REACH, SIGNOR, Sparser; PMID 26944939]
- STAT3: Tyr705 [HPRD, KEA, PhosphoSite, phosphoELM; PMID 10918587, 11294897, 11350938, 11940572, 12244095, 12576423, 12626508, 14551213, 16497976, 17016520, 17389395, 19901323, 8626374, 16186805]